# CUL3-KCTD11 complex

Organism: Homo sapiens
Source: CORUM
Purification: molecular sieving
Reference: PMID 25974686

Subunits (2):
- CUL3 (cullin 3): Cullin-3; 4 copies
- KCTD11 (potassium channel tetramerization domain containing 11): BTB/POZ domain-containing protein KCTD11; 4 copies
